MNXR159915: O-antigen group O:38 polymerase yielding a long O antigen chain length (25 repeat units)

Reaction: Periplasmic O antigen group O:38 polysaccharide with a long chain length (25 repeat units) (MNXM1092325) + 24 undecaprenyl diphosphate (MNXM1364680) = 25 Periplasmic O antigen group O:38 repeat unit on undecaprenyl diphosphate carrier (MNXM1094364)
Not balanced or not checked.
Compounds:
- Periplasmic O antigen group O:38 polysaccharide with a long chain length (25 repeat units) (MNXM1092325; biggM:OA38__L)
- undecaprenyl diphosphate (MNXM1364680; chebi:53042), C55H92O7P2, charge 0, SMILES CC(C)=CCCC(C)=CCCC(C)=CCCC(C)=CCCC(C)=CCCC(C)=CCCC(C)=CCCC(C)=CCCC(C)=CCCC(C)=CCCC(C)=CCOP(=O)(O)OP(=O)(O)O
- Periplasmic O antigen group O:38 repeat unit on undecaprenyl diphosphate carrier (MNXM1094364; biggM:udcdpgalnac_b1_3_glc_b1_2_glcnac_b1_4_gal_b1_4_gal)

The same reaction in each source database:
- BiGG OA38PL (O-antigen group O:38 polymerase yielding a long O antigen chain length (25 repeat units)): 24 Undecaprenyl diphosphate + Periplasmic O antigen group O:38 polysaccharide with a long chain length (25 repeat units) = 25 Periplasmic O antigen group O:38 repeat unit on undecaprenyl diphosphate carrier
